NADP nitrous oxide-forming nitric oxide reductase (EC 1.7.1.14): catalytic mechanism

Cytochrome P450 nitric oxide reductase (P450nor) is involved in a dissimilatory reduction of nitrite. Acts as a nitric oxide reductase. Is able to reduce nitrate and nitrite to a gaseous form of N2O when oxygen supply is limited or discontinued. May function as a detoxification mechanism. This protein is found in denitrifying organisms such as Fusarium oxysporum. It is a member of the cytochrome P450 superfamily, which are heme-thiolate enzymes. There are two isoforms of P450nor in F. oxysporum, one of which uses NADH as cofactor exclusively, while the other uses NADH or NADPH. P450nor catalyses the NAD(P)H-dependent reduction of two molecules of the free radical, nitric oxide (NO), to nitrous oxide (N2O). The reaction is unusual because it involves direct electron transfer, in the form of a hydride, from NAD(P)H to a redox protein (heme) that contains only a one-electron redox centre. P450nor appears to have an important role in protecting the fungus from NO inhibition of mitochondria and other cellular damage that may result from the reaction of NO with other molecules such as oxygen or superoxide to form biologically hazardous compounds.
Reference protein: NADP nitrous oxide-forming nitric oxide reductase, CYP55A1 (P23295) of Fusarium oxysporum (Fusarium vascular wilt)
Reaction: dinitrogen oxide (CHEBI:17045) + NAD(+) (CHEBI:15846) + water (CHEBI:15377) => 2 oxidonitrate(1-) (CHEBI:29121) + hydron (CHEBI:15378) + NADH (CHEBI:16908)

Catalytic residues:
- Asp393 (Asp393 in PDB 1xqd chain A, CATH 1.10.630.10): proton shuttle (general acid/base)
- Thr243 (Thr243 in PDB 1xqd chain A, CATH 1.10.630.10): steric role
- Cys352 (Cys352 in PDB 1xqd chain A, CATH 1.10.630.10): activator, metal ligand
- Ser286 (Ser286 in PDB 1xqd chain A, CATH 1.10.630.10): proton shuttle (general acid/base)

Mechanism proposal 1 (rating 3 of 3): A molecule of NO binds to the resting state enzyme, where the heme iron is in its ferric (Fe3+) state, to form an [Fe3+ NO] complex. This is reduced to form the intermediate thought to be [Fe3+ NO 2H+]. Reduction occurs by hydride transfer from NAD(P)H, and the addition of a proton, derived from the bulk solvent and probably transferred via a hydrogen bonding network involving [Solvent Water -- Asp393 -- Water -- Ser286 -- Water] to the heme. NAD(P)+ is rapidly released from the active site, and the intermediate reacts with another molecule of NO to regenerate the enzyme and form N2O and water.
Step 1. 
References: Spectroscopic and kinetic studies on reaction of cytochrome P450nor with nitric oxide. Implication for its nitric oxide reduction mechanism. (PMID:7829493); Electronic structure of iron(II)-porphyrin nitroxyl complexes: Molecular mechanism of fungal nitric oxide reductase (P450nor) (PMID:16788909); The Reaction Mechanism of Cytochrome P450 NO Reductase: A Detailed Quantum Mechanics/Molecular Mechanics Study (PMID:22095732); Proton Delivery in NO Reduction by Fungal Nitric-oxide Reductase. CRYOGENIC CRYSTALLOGRAPHY, SPECTROSCOPY, AND KINETICS OF FERRIC-NO COMPLEXES OF WILD-TYPE AND MUTANT ENZYMES (PMID:10671516); Structural Evidence for Direct Hydride Transfer from NADH to Cytochrome P450nor (PMID:15313618); Fungal denitrification and nitric oxide reductase cytochrome P450nor (PMID:22451104); Model complexes of key intermediates in fungal cytochrome P450 nitric oxide reductase (P450nor) (PMID:24658055)
